Notch signaling pathway: curcumin can bind Notch-1 protein and the bHLH domain of Hes1
Research progress on the mechanism of curcumin anti-oxidative stress based on signaling pathway. Jie Cui, et al. Front Pharmacol. 2025;16(NA). PMC12009910, F9

Notch signaling pathway: curcumin can bind Notch-1 protein and the bHLH domain of Hes1. This interaction helps curcumin effectively control this signaling pathway

Text mining of the figure suggests these Homo sapiens genes: HES1, HES5, HES6, HES7, HEY1, HEY2, HEYL
